Organism: Mus musculus
Source: TRRUST v2
Content: regulatory links found by sentence-based text mining and checked by hand

Activated targets (11):
- Pigr (polymeric immunoglobulin receptor): PMID 9756509
- Bdnf (brain derived neurotrophic factor): PMID 12684442
- Ren1 (renin 1 structural): PMID 11564732
- Fshr (follicle stimulating hormone receptor): PMID 9773974, 11075816
- Fasn (fatty acid synthase): PMID 9334210
- Spp1 (secreted phosphoprotein 1): PMID 12200434
- Pf4 (platelet factor 4): PMID 15187018
- Hmox1 (heme oxygenase 1): PMID 15833736
- Fmr1 (fragile X messenger ribonucleoprotein 1): PMID 11058604, 18782566
- Lipe (lipase E, hormone sensitive type): PMID 11812735
- Col1a1 (collagen, type I, alpha 1): PMID 8999857

Targets, direction not stated (3):
- Alx3 (aristaless-like homeobox 3): PMID 23181698
- Apoa5 (apolipoprotein A-V): PMID 15684402
- Mt1 (metallothionein 1): PMID 11213479

Transcription factor: Usf2 (upstream transcription factor 2)
